Caption: Expression estimates for core enzymes of the plant carotenoid biosynthetic pathway in Achimenes. a Schematic outline of the plant carotenoid biosynthetic pathway. The enzymes are shown in boxes to the side of the arrows. Grey and orange boxes indicate the α-carotene and β-carotene branches, respectively. b Expression (TPM) for the core enzymes of the carotenoid biosynthetic pathway during flower development in Achimenes. Expression for A. cettoana, A. erecta, A. misera, and A. patens are in blue, red, grey, and pink lines, respectively
Paper: Comparative transcriptome analyses of flower development in four species of Achimenes (Gesneriaceae). Wade R. Roberts, et al. BMC Genomics. 2017;18:240. PMC5359931, F3
Pathway figure: Plant carotenoid biosynthetic pathway in Achimenes
